MNXR193508: reaction in the MetaNetX namespace

Reaction: UDP-2,6-dideoxy-2-acetamidino-beta-L-galactose + N-acetyl-alpha-D-glucosaminyl-di-trans,octa-cis-undecaprenyl diphosphate = UDP + alpha-L-FucNAm-(1->3)-alpha-D-GlcNAc-PP-undecaprenol + 2 H(+)
Mass and charge balanced.
Compounds:
- UDP-2,6-dideoxy-2-acetamidino-beta-L-galactose (MNXM1100800; keggC:C22270), C17H28N4O15P2, charge 0, SMILES CC(=N)N[C@@H]1[C@@H](OP(=O)(O)OP(=O)(O)OC[C@H]2O[C@@H](N3C=CC(=O)NC3=O)[C@H](O)[C@@H]2O)O[C@@H](C)[C@@H](O)[C@H]1O
- N-acetyl-alpha-D-glucosaminyl-di-trans,octa-cis-undecaprenyl diphosphate (MNXM1363754; chebi:62959), C63H103NO12P2, charge -2, SMILES CC(=O)N[C@H]1[C@@H](OP(=O)([O-])OP(=O)([O-])OC/C=C(/C)CC/C=C(/C)CC/C=C(/C)CC/C=C(/C)CC/C=C(/C)CC/C=C(/C)CC/C=C(/C)CC/C=C(/C)CC/C=C(\C)CC/C=C(\C)CCC=C(C)C)O[C@H](CO)[C@@H](O)[C@@H]1O
- UDP (MNXM1102128; chebi:58223), C9H11N2O12P2, charge -3, SMILES O=C1C=CN([C@@H]2O[C@H](COP(=O)([O-])OP(=O)([O-])[O-])[C@@H](O)[C@H]2O)C(=O)N1
- alpha-L-FucNAm-(1->3)-alpha-D-GlcNAc-PP-undecaprenol (MNXM1132547; metacycM:CPD-23810), C71H118N3O15P2, charge -1, SMILES CC(=[NH2+])N[C@@H]1[C@H](O[C@H]2[C@H](O)[C@@H](CO)O[C@H](OP(=O)([O-])OP(=O)([O-])OC/C=C(/C)CC/C=C(/C)CC/C=C(/C)CC/C=C(/C)CC/C=C(/C)CC/C=C(/C)CC/C=C(/C)CC/C=C(/C)CC/C=C(\C)CC/C=C(\C)CCC=C(C)C)[C@@H]2NC(C)=O)O[C@@H](C)[C@@H](O)[C@H]1O
- H(+) (MNXM1; mnx:PROTON), H, charge 1, SMILES [H+]
EC numbers: 2.4.1

The same reaction in each source database:
- MetaCyc RXN-21898: UDP-2,6-dideoxy-2-acetamidino-beta-L-galactose + alpha-D-GlcNAc-PP-Und => UDP + alpha-L-FucNAm-(1->3)-alpha-D-GlcNAc-PP-undecaprenol + H+
